Organism: Clostridium novyi NT
Source: RegPrecise 3
Regulator type: RNA regulatory element
Size: 1 genes in 1 operons
Method: comparative genomics reconstruction; positions are relative to the first gene's start codon

Regulated operons:
Operon cysE
  Element: GAAATACAGTGAAGA... at -305 (score 75.3)
  cysE (NT01CX_1391): Serine acetyltransferase (EC 2.3.1.30)

Regulon: T-box(Cys) regulon
Biological process: Amino acid metabolism
Effector: Cys-tRNA
Regulator family: RF00230
Regulog: T-box(Cys) - Clostridiaceae
